MNXR96328: Butanediol transport inout via proton symport

Reaction: PMF (MNXM01) [side 1] + (R,R)-butane-2,3-diol (MNXM2757) [side 1] = PMF (MNXM01) [side 2] + (R,R)-butane-2,3-diol (MNXM2757) [side 2]
Mass and charge balanced. Transport between compartments.

The same reaction in each source database:
- BiGG BTDt6_RR (Butanediol transport inout via proton symport): H+ [cytosol] + R R  2 3 Butanediol C4H10O2 [cytosol] = H+ [extracellular] + R R  2 3 Butanediol C4H10O2 [extracellular]
- ModelSEED rxn05511 (Butanediol transport in/out via proton symport; BTDt6-RR): H+ [outside] + BDOH [outside] = H+ [inside] + BDOH [inside]
